Poly[(R)-3-hydroxyoctanoate]x
KEGG compound C11550

## Properties
* Formula: (C8H14O2)x

## Reactions
* Poly[(R)-3-hydroxyoctanoate]n + H2O <=> Poly[(R)-3-hydroxyoctanoate]n + Poly[(R)-3-hydroxyoctanoate]x (R05796, EC 3.1.1.76)

## Cross-references
* PubChem: 13717
* ChEBI: 8300
